One subsystem of iAPECO1_1312, a genome-scale metabolic model of Escherichia coli APEC O1: 22 reactions and 23 genes.

1. Alanyl-tRNA synthetase, EC 6.1.1.7
   L-Alanine + ATP + TRNA(Ala) → L-Alanyl-tRNA(Ala) + AMP + Diphosphate  (cytosol)
   Genes: APECO1_RS15355

2. Arginyl-tRNA synthetase, EC 6.1.1.19
   L-Arginine + ATP + TRNA(Arg) → AMP + L-Arginyl-tRNA(Arg) + Diphosphate  (cytosol)
   Genes: APECO1_RS10045

3. Asparaginyl-tRNA synthetase, EC 6.1.1.22
   L-Asparagine + ATP + TRNA Asn → AMP + L-Asparaginyl-tRNA(Asn) + Diphosphate  (cytosol)
   Genes: APECO1_RS04765

4. Aspartyl-tRNA synthetase, EC 6.1.1.12, 6.1.1.23
   L-Aspartate + ATP + TRNA(Asp) → AMP + L-Aspartyl-tRNA(Asp) + Diphosphate  (cytosol)
   Genes: APECO1_RS09995

5. Cysteinyl-tRNA synthetase, EC 6.1.1.16, 6.1.1.15
   ATP + L-Cysteine + TRNA(Cys) → AMP + L-Cysteinyl-tRNA(Cys) + Diphosphate  (cytosol)
   Genes: APECO1_RS02675

6. Glutaminyl-tRNA synthetase, EC 6.1.1.18
   ATP + L-Glutamine + TRNA(Gln) → AMP + L-Glutaminyl-tRNA(Gln) + Diphosphate  (cytosol)
   Genes: APECO1_RS03300

7. Glycyl-tRNA synthetase, EC 6.1.1.14
   ATP + Glycine + TRNA(Gly) → AMP + Glycyl-tRNA(Gly) + Diphosphate  (cytosol)
   Genes: APECO1_RS20405 and APECO1_RS20410

8. Histidyl-tRNA synthetase, EC 6.1.1.21
   ATP + L-Histidine + TRNA(His) → AMP + L-Histidyl-tRNA(His) + Diphosphate  (cytosol)
   Genes: APECO1_RS14270

9. Isoleucyl-tRNA synthetase, EC 6.1.1.5
   ATP + L-Isoleucine + TRNA(Ile) → AMP + L-Isoleucyl-tRNA(Ile) + Diphosphate  (cytosol)
   Genes: APECO1_RS00130

10. Lysyl-tRNA synthetase, EC 6.1.1.6
   ATP + L-Lysine + TRNA(Lys) → AMP + L-Lysine-tRNA (Lys) + Diphosphate  (cytosol)
   Genes: APECO1_RS16410

11. Leucyl-tRNA synthetase, EC 6.1.1.4
   ATP + L-Leucine + TRNA(Leu) → AMP + L-Leucyl-tRNA(Leu) + Diphosphate  (cytosol)
   Genes: APECO1_RS03120

12. Methionyl-tRNA synthetase, EC 6.1.1.10
   ATP + L-Methionine + TRNA(Met) → AMP + L-Methionyl-tRNA (Met) + Diphosphate  (cytosol)
   Genes: metG

13. Methionyl-tRNA formyltransferase, EC 2.1.2.9
   10-Formyltetrahydrofolate + L-Methionyl-tRNA (Met) → N-Formylmethionyl-tRNA + H+ + 5,6,7,8-Tetrahydrofolate  (cytosol)
   Genes: APECO1_RS18905

14. Phenylalanyl-tRNA synthetase, EC 6.1.1.20
   ATP + L-Phenylalanine + TRNA(Phe) → AMP + L-Phenylalanyl-tRNA(Phe) + Diphosphate  (cytosol)
   Genes: APECO1_RS09195 and APECO1_RS09200

15. Seryl-tRNA synthetase, EC 6.1.1.11
   ATP + L-Serine + TRNA(Ser) → AMP + Diphosphate + L-Seryl-tRNA(Ser)  (cytosol)
   Genes: APECO1_RS04385

16. Seryl-tRNA synthetase (selenocystein), EC 6.1.1.11
   ATP + L-Serine + TRNA(SeCys) → AMP + Diphosphate + L-Seryl-tRNA(Sec)  (cytosol)
   Genes: APECO1_RS04385

17. Selenocysteine synthase, EC 2.9.1.1
   Selenophosphate + L-Seryl-tRNA(Sec) → H+ + Phosphate + L-Selenocysteinyl-tRNA(Sec)  (cytosol)
   Genes: APECO1_RS20565

18. Tryptophanyl-tRNA synthetase, EC 6.1.1.2
   ATP + TRNA(Trp) + L-Tryptophan → AMP + Diphosphate + L-Tryptophanyl-tRNA(Trp)  (cytosol)
   Genes: APECO1_RS19375

19. Threonyl-tRNA synthetase, EC 6.1.1.3
   ATP + L-Threonine + TRNA(Thr) → AMP + Diphosphate + L-Threonyl-tRNA(Thr)  (cytosol)
   Genes: APECO1_RS09225

20. Tyrosyl-tRNA synthetase, EC 6.1.1.1
   ATP + TRNA(Tyr) + L-Tyrosine → AMP + Diphosphate + L-Tyrosyl-tRNA(Tyr)  (cytosol)
   Genes: APECO1_RS08790

21. Valyl-tRNA synthetase, EC 6.1.1.9
   ATP + TRNA(Val) + L-Valine → AMP + Diphosphate + L-Valyl-tRNA(Val)  (cytosol)
   Genes: APECO1_RS24715

22. Prolyl-tRNA synthetase, EC 6.1.1.15
   ATP + L-Proline + TRNA(Pro) → AMP + Diphosphate + L-Prolyl-tRNA(Pro)  (cytosol)
   Genes: APECO1_RS01025

Subsystem: tRNA Charging